NCAPG (non-SMC condensin I complex, subunit G)
Signalling relations curated in SPIKE. Organism: Homo sapiens.

Member of: Condensin (complex); Condensin II (complex); Condensin I  (complex)
Interacts with: NCAPH (IP) [PMID 17268547]; PTP4A3 (IP) [PMID 17353931]; SMC2 (IP) [PMID 17268547]; NCAPD2 (IP) [PMID 17268547]